Disruption of postsynaptic differentiation pathway by muscle-specific kinase (MuSK) autoantibodies
Pathogenesis of myasthenia gravis: update on disease types, models, and mechanisms. William D. Phillips, et al. F1000Res. 2016;5:F1000 Faculty Rev-1513. PMC4926737, Figure 2

( A) Healthy MuSK-mediated postsynaptic differentiation pathway at the neuromuscular junction (NMJ). Neural agrin secreted by the motor nerve terminal binds to LRP4, low-density lipoprotein receptor-related protein 4 (LRP4), which causes the dimerisation of MuSK. MuSK dimerisation causes phosphorylation of MuSK and associated proteins of the MuSK pathway, including Dok7 and the acetylcholine receptor (AChR) β-subunit. Rapsyn is recruited to the phosphorylated AChRs, stabilising postsynaptic clusters of AChRs. ( B) Impaired postsynaptic differentiation in animal models of MuSK myasthenia gravis. MuSK autoantibodies are mainly of the immunoglobulin (Ig)G4 subclass. They block the assembly of the agrin-LRP4-MuSK complex. Interruption of MuSK kinase signalling leads to slow disassembly of the postsynaptic AChR clusters. A resultant decline in miniature endplate potential (mEPP) and EPP amplitude (not shown) results in failure of the muscle action potential and fatiguing weakness. Co-existing IgG1-3 antibodies, although lower concentration, may contribute but their pathogenic roles are not yet well defined. The compensatory presynaptic upregulation of quantal release found in AChR MG does not occur in MuSK MG.

Possible Homo sapiens genes, matched automatically to the figure's text: LRP4, MUSK, DOK7
